Ligand: GDF2
Organism: Homo sapiens
Protein name: Growth/differentiation factor 2

Receptors in cell-cell communication lists:
ACVR1 (Activin receptor type-1): listed by Baccin 2019 (via LIANA), CellTalkDB, Cellinker (via LIANA), ConnectomeDB2025, Guide to Pharmacology (via LIANA), LIANA consensus, LRdb, NicheNet v2, OmniPath ligrecextra, Ramilowski 2015, connectomeDB2020, iTALK; secreted ligand; literature supported; stimulation; PMID 19996292, 17311849, 27252362
ACVR2B (Activin receptor type-2B): listed by Baccin 2019 (via LIANA), CellTalkDB, Cellinker (via LIANA), ConnectomeDB2025, Guide to Pharmacology (via LIANA), LRdb, NicheNet v1, NicheNet v2, OmniPath ligrecextra, Ramilowski 2015, connectomeDB2020, iTALK; secreted ligand; literature supported; predicted; stimulation; PMID 26198319, 32196115, 15851468, 17311849, 22718755, 27252362, 26047946
ACVR2A (Activin receptor type-2A): listed by Baccin 2019 (via LIANA), CellTalkDB, ConnectomeDB2025, Guide to Pharmacology (via LIANA), LRdb, NicheNet v1, NicheNet v2, OmniPath ligrecextra, Ramilowski 2015, connectomeDB2020, iTALK; secreted ligand; literature supported; predicted; stimulation; PMID 22622516, 19996292, 17311849, 22718755
ACVRL1 (Activin receptor type-1-like): listed by Baccin 2019 (via LIANA), CellTalkDB, ConnectomeDB2025, Guide to Pharmacology (via LIANA), LRdb, NicheNet v1, NicheNet v2, OmniPath ligrecextra, Ramilowski 2015, connectomeDB2020, iTALK; secreted ligand; literature supported; stimulation; PMID 17068149, 15851468, 17311849, 19956691, 22718755, 23029472, 32238803, 25237187
BMPR2 (Bone morphogenetic protein receptor type-2): listed by Baccin 2019 (via LIANA), CellTalkDB, ConnectomeDB2025, Guide to Pharmacology (via LIANA), LRdb, NicheNet v1, NicheNet v2, OmniPath ligrecextra, Ramilowski 2015, connectomeDB2020, iTALK; secreted ligand; literature supported; predicted; stimulation; PMID 28646109, 15851468, 17311849, 22718755
ENG (Endoglin): listed by Baccin 2019 (via LIANA), CellTalkDB, Cellinker (via LIANA), ConnectomeDB2025, LIANA consensus, LRdb, NicheNet v2, OmniPath ligrecextra, Ramilowski 2015, connectomeDB2020, iTALK; secreted ligand; literature supported; PMID 28564608, 7068149, 17311849, 21737454, 31540324
ACVRL1+BMPR2: listed by CellChatDB (via LIANA), CellChatDB v2, CellPhoneDB (via LIANA), CellPhoneDB v5, Cellinker (via LIANA), ICELLNET (via LIANA), ICELLNET v2, LIANA consensus, OmniPath ligrecextra; BMP10 signalling; secreted signaling; KEGG: hsa04350; Signaling by Growth differentiation factor; ligand-receptor; Cytokine: TGF; stimulation; PMID 26893264, 22710174, 27481709, 27252362
ACVR2A+ACVRL1: listed by CellChatDB (via LIANA), Cellinker (via LIANA), ICELLNET (via LIANA), LIANA consensus, OmniPath ligrecextra; stimulation; PMID 27252362, 26893264, 22710174, 27481709, 26047946, 30761306, 17068149
ACVRL1+ACVR2A: listed by CellChatDB v2, CellPhoneDB v5, ICELLNET v2; BMP10 signalling; secreted signaling; KEGG: hsa04350; Signaling by Growth differentiation factor; ligand-receptor; Cytokine: TGF; PMID 26893264, 25136781, 22710174, 27481709
ACVR2B+ACVRL1: listed by ICELLNET (via LIANA), LIANA consensus
BMPR1A (Bone morphogenetic protein receptor type-1A): listed by Guide to Pharmacology (via LIANA), OmniPath ligrecextra; stimulation
BMPR1B (Bone morphogenetic protein receptor type-1B): listed by Guide to Pharmacology (via LIANA), OmniPath ligrecextra; stimulation
ACVRL1+ACVR2B: listed by ICELLNET v2; Cytokine: TGF; PMID 22710174, 27481709